# Liothyronine
KEGG drug group DG01372

[Class]
  Hormonal agent
  DG01953  Thyroid preparation
  DG01608  Thyroid hormone replenisher

[Members]
  D08128  Liothyronine (INN)
  D01011  Liothyronine sodium (JP18/USP)  <JP/US>
  D08129  Liothyronine hydrochloride
